Organism: Homo sapiens
Source: CORUM
Cell line: HEK293 cells
Purification: bioluminescence resonance energy transfer
Reference: PMID 24429402

Subunits (2):
- RXFP1 (relaxin family peptide receptor 1): Relaxin receptor 1
- AGTR2 (angiotensin II receptor type 2): Type-2 angiotensin II receptor

Complex: AGTR2-RXFP1 complex
Studies have shown that relaxin disrupts the profibrotic actions of transforming growth factor-beta1 (TGF-beta1) by its cognate receptor, relaxin family peptide receptor 1 (RXFP1), extracellular signal-regulated kinase phosphorylation, and a neuronal nitric oxide synthase-dependent pathway to abrogate Smad2 phosphorylation. Angiotensin II also inhibits TGF-beta1 activity through its AT2 receptor (AT2R). Relaxin's antifibrotic actions were significantly blocked by the AT2R antagonist PD123319 in primary rat kidney myofibroblasts, or when relaxin was administered to AT2R-knockout mice. While heterodimer complexes were formed between RXFP1 and AT2Rs independent of ligand binding, relaxin did not directly bind to AT2Rs but signaled through RXFP1-AT2R heterodimers to induce its antifibrotic actions (PMID: 24429402).
Functions: G protein-coupled receptor signaling pathway; regulation of transforming growth factor beta receptor signaling pathway; extracellular matrix organization; angiotensin-activated signaling pathway
Disease: Fibrosis is a hallmark of chronic kidney disease, for which there is currently no effective cure. The hormone relaxin is emerging as an effective antifibrotic therapy (PMID: 24429402).
